Curated chemical-gene interactions, Comparative Toxicogenomics Database
Organism: Rattus norvegicus

The compound results in increased activity of protein:
- Gpt (PMID 29981020)

Interactions in context:
- [COL2A1 protein co-treated with Freund's Adjuvant] results in increased abundance of the compound (PMID 24709313)
- Acetic Acid inhibits the reaction [SLC16A1 protein results in increased transport of the compound] (PMID 10714609)
- Butyric Acid inhibits the reaction [SLC16A1 protein results in increased transport of the compound] (PMID 10714609)
- Foscarnet inhibits the reaction [SLC16A1 protein results in increased transport of the compound] (PMID 10714609)
- mandelic acid inhibits the reaction [SLC16A1 protein results in increased transport of the compound] (PMID 10714609)
- propionic acid inhibits the reaction [SLC16A1 protein results in increased transport of the compound] (PMID 10714609)
- Protons inhibits the reaction [SLC16A1 protein results in increased export of the compound] (PMID 10579682)
- Protons promotes the reaction [SLC16A1 protein results in increased import of the compound] (PMID 10579682)
- Salicylic Acid inhibits the reaction [SLC16A1 protein results in increased transport of the compound] (PMID 10714609)
- SLC16A1 protein results in increased export of the compound (PMID 10579682)
- SLC16A1 protein results in increased import of the compound (PMID 10579682)
- SLC16A1 protein results in increased transport of the compound (PMID 10714609)
- the compound promotes the reaction [SLC22A7 protein results in increased export of Orotic Acid] (PMID 22981274)
- [Orotic Acid co-treated with the compound] promotes the reaction [SLC22A7 protein results in increased export of Orotic Acid] (PMID 22981274)

Effects on cell and tissue processes:
- the compound results in increased alkaline phosphatase activity, in Serum (PMID 29981020)
- the compound affects creatinine metabolic process, in Serum (PMID 29981020)
- [the compound affects creatinine metabolic process] which results in increased abundance of Creatinine, in Serum (PMID 29981020)
- the compound results in increased DNA catabolic process, endonucleolytic, in Liver (PMID 29981020)
- the compound results in increased DNA catabolic process, endonucleolytic, in Kidney (PMID 29981020)
- the compound results in increased L-alanine:2-oxoglutarate aminotransferase activity, in Serum (PMID 29981020)
- [the compound results in increased L-alanine:2-oxoglutarate aminotransferase activity] which results in increased activity of GPT protein, in Serum (PMID 29981020)
- the compound results in increased L-aspartate:2-oxoglutarate aminotransferase activity, in Serum (PMID 29981020)
- the compound results in increased leukocyte migration involved in inflammatory response, in Liver (PMID 29981020)
- the compound results in increased necrotic cell death, in Liver (PMID 29981020)
- the compound results in increased necrotic cell death, in Kidney (PMID 29981020)
- the compound results in decreased xenobiotic transport across blood-brain barrier, in Blood-Brain Barrier (PMID 2117062)
- [the compound results in decreased xenobiotic transport across blood-brain barrier] which results in decreased transport of Acetic Acid, in Blood-Brain Barrier (PMID 2117062)
- [the compound results in decreased xenobiotic transport across blood-brain barrier] which results in decreased transport of Salicylic Acid, in Blood-Brain Barrier (PMID 2117062)

Compound: Benzoic Acid (MeSH D019817)
